Organism: Homo sapiens
Cofactors: Fe2+
EC: 1.14.16.2

Reactions catalysed:
L-Tyrosine => L-Dopa
L-Tyrosine + Sapropterin + Oxygen => L-Dopa + Dihydrobiopterin + Water

Function:
Plays an important role in the physiology of adrenergic neurons.

Enzyme or complex: Tyrosine 3-monooxygenase (TH, UniProt P07101)